CAMK2 family
Organism: Homo sapiens
Source: scConnect, family

Members (4):
1. CAMK2A, CAMK2B, CAMK2D, CAMK2G